Androgen receptor (AR) antagonism leading to hypospadias in male (mammalian) offspring
Adverse outcome pathway 477, AOP-Wiki. Short name: AR antagonism leading to hypospadias

Abstract:
This AOP links in utero androgen receptor (AR) antagonism with hypospadias in male offspring. Hypospadias is a common reproductive disorder with a prevalence of up to ~1/125 newborn boys, though with high inter-country variability (Leunbach et al., 2025; Paulozzi, 1999). Developmental exposure to endocrine disrupting chemicals is suspected to contribute to some cases of hypospadias (Mattiske & Pask, 2021). Hypospadias can be indicative of fetal disruptions to male reproductive development, and is associated with short anogenital distance and cryptorchidism (Skakkebaek et al., 2016). Thus, hypospadias is included as a genital abnormality in OECD test guidelines (TG) for developmental and reproductive toxicity (TG 414, 416, 421/422, and 443; (OECD, 2016b, 2016a, 2018a, 2018b, 2021)), as both a measurement of adverse reproductive effects and a direct clinical adverse outcome. In normal male reproductive development, androgen activation of the AR plays an essential role in driving differentiation of the male phenotype, including development of the penis (Amato et al., 2022). This AOP delineates the evidence that antagonism of AR through a reduction in AR activation can disrupt penis development and cause hypospadias. Substantial evidence exists that links exposure to AR antagonists to hypospadias in in vivo rodent studies. Moreover, human case studies of subjects with AR mutations and hypospadias support the link. Downstream of a reduction in AR activation, the molecular mechanisms of hypospadias development are less clear, highlighting a knowledge gap in this AOP. Thus, the AOP has potential for inclusion of additional KEs and elaboration of molecular causality links, once these are established. Given that hypospadias is both a clinical and toxicological endpoint, this AOP is considered highly relevant in a regulatory context.

Events in order:
1. Molecular initiating event: Antagonism, Androgen receptor [molecular level]
2. Key event: Decrease, androgen receptor activation [tissue level]
3. Key event: Altered, Transcription of genes by the androgen receptor [tissue level]
4. Adverse outcome: Hypospadias, increased [organ level]

Causal links:
- Antagonism, Androgen receptor leads to Decrease, androgen receptor activation (adjacent, evidence high)
- Decrease, androgen receptor activation leads to Altered, Transcription of genes by the androgen receptor (adjacent, evidence high)
- Decrease, androgen receptor activation leads to Hypospadias, increased (non-adjacent, evidence high)

Prototypical stressors: Flutamide (CAS 13311-84-7); Vinclozolin (CAS 50471-44-8); Procymidone (CAS 32809-16-8)

Taxa (evidence): human (high), rat (high), mouse (moderate)
Life stages: Foetal (high)
Sex: Male (high)

Background:
This AOP is a part of an AOP network for reduced androgen receptor activation causing hypospadias in male offspring. The other AOPs in this network are AOP-570 (‘Decreased testosterone synthesis leading to hypospadias in male (mammalian) offspring’) and AOP-571 (‘5α-reductase inhibition leading to hypospadias in male (mammalian) offspring’). The purpose of the AOP network is to organize the well-established evidence for anti-androgenic mechanisms-of-action leading to hypospadias, thus informing predictive toxicology and identifying knowledge gaps for investigation and method development.
This work received funding from the European Food and Safety Authority (EFSA) under Grant agreement no. GP/EFSA/PREV/2022/01 and from the Danish Environmental Protection Agency under the Danish Center for Endocrine Disrupters (CeHoS).

Development strategy:
The OECD AOP Developer’s Handbook was followed alongside pragmatic approaches (Svingen et al., 2021).
KEs and upstream KER-2130 (‘antagonism, AR leads to decrease, AR activation’) and KER-2124 (‘decrease, AR activation leads to altered, transcription of genes by AR’) were considered canonical knowledge and part of an upstream anti-androgenic network developed using mainly key review articles (Draskau et al., 2024). The non-adjacent KER-2828 linking reduced AR activation with hypospadias was developed using a systematic weight-of-evidence approach, following methodology outlined in (Holmer et al., 2024). Articles were retrieved by literature searches in PubMed and Web of Science and extensive screening using pre-defined inclusion and exclusion criteria. Evaluation of methodological reliability of in vivo animal studies was performed using the Science in Risk Assessment and Policy (SciRAP) online tool. As there are currently no in vivo methods to measure AR activation in mammals, six chemicals with known anti-androgenic mechanisms-of-action were chosen for the empirical evidence for this KER. To supplement the in vivo toxicity studies, human case studies and epidemiological studies were included in the KER. These studies were not systematically evaluated for reliability but served as supporting evidence.
Regarding the inclusion of KEs and KERs, the rationale for the upstream anti-androgenic network is detailed in (Draskau et al., 2024). The link between the upstream network, more specifically KE-286 (‘altered, transcription of genes by AR’), and AO-2082 (‘hypospadias’) likely contains a tissue-specific KE that has not been developed, as sufficient evidence is not yet available. Thus, for now, the strongest evidence linking the upstream anti-androgenic network to hypospadias is captured by KER-2828.

Evidence for chemical initiation (Antagonism, Androgen receptor):
A large number of drugs and chemicals have been shown to antagonise the AR using various AR reporter gene assays. The AR is specifically targeted in AR-sensitive cancers, for example the use of the anti-androgenic drug flutamide in treating prostate cancer (Alapi & Fischer, 2006). Flutamide has also been used in several rodent in vivo studies showing anti-androgenic effects (feminization of male offspring) evident by e.g. short anogenital distance (AGD) in males (Foster & Harris, 2005; Hass et al, 2007; Kita et al, 2016). QSAR models can predict AR antagonism for a wide range of chemicals, many of which have shown in vitro antagonistic potential (Vinggaard et al, 2008).

Regulatory relevance (Hypospadias, increased):
In the OECD guidelines for developmental and reproductive toxicology, several test endpoints include examination of structural abnormalities with special attention to the organs of the reproductive system. These are: Test No. 414 ‘Prenatal Developmental Toxicity Study’ (OECD, 2018a); Test No. 416 ‘Two-Generation Reproduction Toxicity’ (OECD, 2001) and Tests No. 421/422 ‘Reproduction/Developmental Toxicity Screening Test’ (OECD, 2016a, 2016b). In Test No. 443 ‘Extended One-Generation Reproductive Toxicity Study’ (OECD, 2018b), hypospadias is specifically mentioned as a genital abnormality to note.

Domain of applicability:
Although the upstream part of the AOPN has a broad applicability domain, the overall AOPN is considered only applicable to male mammals during fetal life, restricted by the applicability of KER-2828 (‘decrease, AR activation leads to hypospadias’). The term hypospadias is mainly used for describing malformation of the male, and not female, external genitalia. Some studies refer to hypospadias in females, but these have not been reported to be caused by exposure to AR antagonists, and the mechanisms behind these malformations are likely different from the mechanisms in males (Greene, 1937; Stewart et al., 2018). The genital tubercle is programmed by androgens to differentiate into a penis in fetal life during the masculinization programming window, followed by the morphological differentiation (Welsh et al., 2008). In humans, hypospadias is diagnosed at birth and can also often be observed in rodents (rats and mice) at this time point, although the rodent penis does not finish developing until a few weeks after birth (Baskin & Ebbers, 2006; Sinclair et al., 2017). The disruption to androgen programming leading to hypospadias thus takes place during fetal life, but the AO itself is best detected postnatally. Specifically, the masculinization programming window (~gestational days (GD) 16-20 in rat, presumably gestational weeks (GW) 8-14 in humans) is the primary fetal window of applicability, but effects outside of this window in fetal life, after androgen production has started, cannot be excluded. Regarding taxonomic applicability, hypospadias has mainly been described in rodents and humans, and the evidence in this AOP is almost exclusively from these species. It is, however, biologically plausible that the AOP is applicable to other mammals, given the conserved role of androgens in mammalian reproductive development, and hypospadias has been observed in many domestic animal and wildlife species, albeit not coupled to AR antagonism.

Essentiality of the key events:
Event | Evidence | Uncertainties and inconsistencies
MIE-26 Antagonism, AR (high) | Biological plausibility provides strong support for the essentiality of this event, as androgens, acting through AR, are the primary drivers of penis development. In vivo toxicity studies in rats show that in utero exposure to known AR antagonists flutamide, procymidone, and vinclozolin cause hypospadias in male offspring (listed in Table 3 in KER-2828). Ex vivo culture of genital tubercles with AR antagonist flutamide disrupted genital tubercle development, but this was rescued with addition of DHT (Petiot et al., 2005). | In the ex vivo study, low levels of androgens were present in baseline culture media through 10% fetal calf serum supplement, and it is uncertain whether such levels are sufficient to induce in vivo-like penis differentiation.
KE-1614 Decrease, AR activation (moderate) | Biological plausibility provides strong support for the essentiality of this event, as AR activation is critical for normal penis development. Conditional or full knockout of Ar in mice results in partly or full sex-reversal of males, including a female-like urethral opening(Willingham et al., 2006; Yucel et al., 2004; Zheng et al., 2015). Human subjects with AR mutations may also have associated hypospadias (as listed in Table 4 in KER-2828). |
KE-286 Altered, transcription of genes by AR (moderate) | Biological plausibility provides support for the essentiality of this event. AR is a nuclear receptor and transcription factor regulating transcription of genes, and androgens, acting through AR, are essential for normal male penis development.Genomic AR signaling is necessary and possibly sufficient to drive penis differentiation (Cunha et al., 2021) Known AR-responsive genes active in normal penis development have been thoroughly reviewed (Amato et al., 2022). | There are currently no AR-responsive genes proved to be causally involved in hypospadias, and it is known that the AR can also signal through non-genomic actions, though these alone are not sufficient for penis differentiation –and genomic AR signaling is necessary for penis development (Cunha et al., 2021; Leung & Sadar, 2017).
Event | Direct evidence | Indirect evidence | Contradictory evidence | Overall essentiality assessment
MIE-26 | *** | | | High
KE-1614 | ** | | | Moderate
KE-286 | ** | * | | Moderate

Weight of evidence:
The confidence in each of the KERs comprising the AOP is judged as high, with both high biological plausibility and high confidence in the empirical evidence. The mechanistic link between KE-286 (‘altered, transcription of genes by AR’) and AO-2082 (‘hypospadias’) is not established, but given the high confidence in the KERs including the non-adjacent KER-2828 linking to the AO, the overall confidence in the AOP is judged as high.
KER | Biological Plausibility | Empirical Evidence | Rationale
KER-2130 Antagonism, AR leads to decrease, AR activation | High | High (canonical) | It is well established that antagonism of the AR leads to decreased AR activity, and this has been evidenced in vitro (Draskau et al., 2024; Pedersen et al., 2022).
KER-2124 Decrease, AR activation leads to altered, transcription of genes by AR | High | High (canonical) | It is well established that the AR regulates gene transcription. In vivo animal studies and human genomic profiling show tissue-specific changes to gene expression upon disruption of AR (Draskau et al., 2024).
KER-2828 Decrease, AR activation leads to hypospadias | High | High | It is well established that AR drives penis differentiation. Numerous in vivo toxicity studies and human case studies indirectly show that decreased AR activation leads to hypospadias, with few inconsistencies. The empirical evidence moderately supports temporal concordance for the KER. It should be recognized that the upstream KE-1614 cannot currently be measured directly (in vivo). Instead, empirical evidence was therefore collected for substances known to affect upstream events. This limitation is not considered to lower the strength of the evidence in this case.

Known modulating factors:
Modulating factor (MF) | Influence or Outcome | KER(s) involved
Genotype | Extended CAG repeat length in AR is associated with reduced AR activity (Chamberlain et al., 1994; Tut et al., 1997). This MF could initiate the AOP at lower stressor doses. | KER-2124, KER-2828

Quantitative considerations:
The quantitative understanding of this AOP is judged as low.

References:
Amato, C. M., Yao, H. H.-C., & Zhao, F. (2022). One Tool for Many Jobs: Divergent and Conserved Actions of Androgen Signaling in Male Internal Reproductive Tract and External Genitalia. Frontiers in Endocrinology, 13, 910964. https://doi.org/10.3389/fendo.2022.910964
Baskin, L., & Ebbers, M. (2006). Hypospadias: Anatomy, etiology, and technique. Journal of Pediatric Surgery, 41(3), 463–472. https://doi.org/10.1016/j.jpedsurg.2005.11.059
Chamberlain, N. L., Driver, E. D., & Miesfeld, R. L. (1994). The length and location of CAG trinucleotide repeats in the androgen receptor N-terminal domain affect transactivation function. Nucleic Acids Research, 22(15), 3181–3186. https://doi.org/10.1093/nar/22.15.3181
Cunha, G. R., Cao, M., Derpinghaus, A., Baskin, L. S., Cooke, P., & Walker, W. (2021). Cornification and classical versus nonclassical androgen receptor signaling in mouse penile/preputial development. Differentiation, 121, 1–12. https://doi.org/10.1016/j.diff.2021.08.002
Draskau, M., Rosenmai, A., Bouftas, N., Johansson, H., Panagiotou, E., Holmer, M., Elmelund, E., Zilliacus, J., Beronius, A., Damdimopoulou, P., van Duursen, M., & Svingen, T. (2024). Aop Report: An Upstream Network for Reduced Androgen Signalling Leading to Altered Gene Expression of Ar Responsive Genes in Target Tissues. Environ Toxicol Chem, (In Press).
Greene, R. R. (1937). Production of Experimental Hypospadias in the Female Rat. Proceedings of the Society for Experimental Biology and Medicine, 36(4), 503–506. https://doi.org/10.3181/00379727-36-9287P
Holmer, M. L., Zilliacus, J., Draskau, M. K., Hlisníková, H., Beronius, A., & Svingen, T. (2024). Methodology for developing data-rich Key Event Relationships for Adverse Outcome Pathways exemplified by linking decreased androgen receptor activity with decreased anogenital distance. Reproductive Toxicology, 128, 108662. https://doi.org/10.1016/j.reprotox.2024.108662
Leunbach, T. L., Berglund, A., Ernst, A., Hvistendahl, G. M., Rawashdeh, Y. F., & Gravholt, C. H. (2025). Prevalence, Incidence, and Age at Diagnosis of Boys With Hypospadias: A Nationwide Population-Based Epidemiological Study. Journal of Urology, 213(3), 350–360. https://doi.org/10.1097/JU.0000000000004319
Leung, J. K., & Sadar, M. D. (2017). Non-Genomic Actions of the Androgen Receptor in Prostate Cancer. Frontiers in Endocrinology, 8. https://doi.org/10.3389/fendo.2017.00002
Mattiske, D. M., & Pask, A. J. (2021). Endocrine disrupting chemicals in the pathogenesis of hypospadias; developmental and toxicological perspectives. Current Research in Toxicology, 2, 179–191. https://doi.org/10.1016/j.crtox.2021.03.004
OECD. (2001). Test No. 416: Two-Generation Reproduction Toxicity [OECD Guidelines for the Testing of Chemicals, Section 4]. OECD Publishing. https://doi.org/10.1787/9789264070868-en
OECD. (2016a). Test No. 421: Reproduction/Developmental Toxicity Screening Test. OECD. https://doi.org/10.1787/9789264264380-en
OECD. (2016b). Test No. 422: Combined Repeated Dose Toxicity Study with the Reproduction/Developmental Toxicity Screening Test. OECD. https://doi.org/10.1787/9789264264403-en
OECD. (2018a). Test No. 414: Prenatal Developmental Toxicity Study. OECD. https://doi.org/10.1787/9789264070820-en
OECD. (2018b). Test No. 443: Extended One-Generation Reproductive Toxicity Study. OECD. https://doi.org/10.1787/9789264185371-en
Paulozzi, L. J. (1999). International trends in rates of hypospadias and cryptorchidism.
Pedersen, E. B., Christiansen, S., & Svingen, T. (2022). AOP key event relationship report: Linking androgen receptor antagonism with nipple retention. Current Research in Toxicology, 3, 100085. https://doi.org/10.1016/j.crtox.2022.100085
Petiot, A., Perriton, C., Dickson, C., & Cohn, M. (2005). Development of the mammalian urethra is controlled by Fgfr2-IIIb. Development (Cambridge, England), 132(10), 2441–2450. (rayyan-427635023). https://doi.org/10.1242/dev.01778
Sinclair, A., Cao, M., Pask, A., Baskin, L., & Cunha, G. (2017). Flutamide-induced hypospadias in rats: A critical assessment. Differentiation; Research in Biological Diversity, 94, 37–57. (rayyan-427634666). https://doi.org/10.1016/j.diff.2016.12.001
Skakkebaek, N. E., Rajpert-De Meyts, E., Louis, G. M. B., Toppari, J., Andersson, A.-M., Eisenberg, M. L., Jensen, T. K., Jorgensen, N., Swan, S. H., Sapra, K. J., Ziebe, S., Priskorn, L., & Juul, A. (2016). Male Reproductive Disorders And Fertility Trends: Influences Of Environement And Genetic susceptibility. PHYSIOLOGICAL REVIEWS, 96(1), 55–97. (WOS:000370383200003). https://doi.org/10.1152/physrev.00017.2015
Stewart, M. K., Mattiske, D. M., & Pask, A. J. (2018). In utero exposure to both high- and low-dose diethylstilbestrol disrupts mouse genital tubercle development†. Biology of Reproduction, 99(6), 1184–1193. https://doi.org/10.1093/biolre/ioy142
Svingen, T., Villeneuve, D. L., Knapen, D., Panagiotou, E. M., Draskau, M. K., Damdimopoulou, P., & O’Brien, J. M. (2021). A Pragmatic Approach to Adverse Outcome Pathway Development and Evaluation. Toxicological Sciences, 184(2), 183–190. https://doi.org/10.1093/toxsci/kfab113
Tut, T. G., Ghadessy, F. J., Trifiro, M. A., Pinsky, L., & Yong, E. L. (1997). Long Polyglutamine Tracts in the Androgen Receptor Are Associated with Reduced Trans -Activation, Impaired Sperm Production, and Male Infertility 1. The Journal of Clinical Endocrinology & Metabolism, 82(11), 3777–3782. https://doi.org/10.1210/jcem.82.11.4385
Welsh, M., Saunders, P. T. K., Fisken, M., Scott, H. M., Hutchison, G. R., Smith, L. B., & Sharpe, R. M. (2008). Identification in rats of a programming window for reproductive tract masculinization, disruption of which leads to hypospadias and cryptorchidism. Journal of Clinical Investigation, 118(4), 1479–1490. https://doi.org/10.1172/JCI34241
Willingham, E., Agras, K., Souza, A. J. de, Konijeti, R., Yucel, S., Rickie, W., Cunha, G., & Baskin, L. (2006). Steroid receptors and mammalian penile development: An unexpected role for progesterone receptor? The Journal of Urology, 176(2), 728–733. (rayyan-427634662). https://doi.org/10.1016/j.juro.2006.03.078
Yucel, S., Liu, W., Cordero, D., Donjacour, A., Cunha, G., & Baskin, L. (2004). Anatomical studies of the fibroblast growth factor-10 mutant, Sonic Hedge Hog mutant and androgen receptor mutant mouse genital tubercle. Advances in Experimental Medicine and Biology, 545, 123–148. (rayyan-427634903). https://doi.org/10.1007/978-1-4419-8995-6_8
Zheng, Z., Armfield, B., & Cohn, M. (2015). Timing of androgen receptor disruption and estrogen exposure underlies a spectrum of congenital penile anomalies. Proceedings of the National Academy of Sciences of the United States of America, 112(52), E7194-203. (rayyan-427635801). https://doi.org/10.1073/pnas.1515981112